1-methylpyrene
Homo sapiens, Comparative Toxicogenomics Database, MeSH C053035

Interactions in context:
- [CYP1A2 protein co-treated with SULT1A1 protein] results in increased susceptibility to 1-methylpyrene (PMID 33035519)
- 1-aminobenzotriazole inhibits the reaction [[[SULT1A1 protein co-treated with CYP2E1 protein] results in increased susceptibility to 1-methylpyrene] which results in increased mutagenesis of HPRT1 gene] (PMID 25243916)
- Pentachlorophenol inhibits the reaction [[[SULT1A1 protein co-treated with CYP2E1 protein] results in increased susceptibility to 1-methylpyrene] which results in increased mutagenesis of HPRT1 gene] (PMID 25243916)
- [SULT1A1 protein co-treated with CYP2E1 protein] results in increased susceptibility to 1-methylpyrene (PMID 25243916, 27913846)
- [[SULT1A1 protein co-treated with CYP2E1 protein] results in increased susceptibility to 1-methylpyrene] which results in increased mutagenesis of HPRT1 gene (PMID 25243916)

Effects on cell and tissue processes:
- 1-aminobenzotriazole affects the reaction [1-methylpyrene results in decreased cellular metabolic process], in Liver, Cell Line, Tumor (PMID 33057863)
- 1-methylpyrene results in decreased cellular metabolic process, in Liver, Cell Line, Tumor (PMID 33057863)
- [[SULT1A1 protein co-treated with CYP2E1 protein] results in increased susceptibility to 1-methylpyrene] which results in increased chromosome segregation, in Lung, Fibroblasts, Cell Line (PMID 27913846)
- 1-aminobenzotriazole inhibits the reaction [1-methylpyrene results in increased micronucleus organization], in Liver, Cell Line, Tumor (PMID 33057863)
- 1-methylpyrene results in increased micronucleus organization, in Liver, Cell Line, Tumor (PMID 33057863)
- [CYP1A1 protein co-treated with SULT1A1 protein] promotes the reaction [1-methylpyrene results in increased micronucleus organization], in Lung, Cell Line (PMID 33035519)
- [[CYP1A2 protein co-treated with SULT1A1 protein] results in increased susceptibility to 1-methylpyrene] which results in increased micronucleus organization, in Lung, Cell Line (PMID 33035519)
- [[CYP1A2 protein co-treated with SULT1A1 protein] results in increased susceptibility to 1-methylpyrene] which affects mitotic anaphase, in Lung, Cell Line (PMID 33035519)
- 1-methylpyrene affects mitotic cell cycle process, in Liver, Cell Line, Tumor (PMID 33057863)
- [1-methylpyrene affects mitotic cell cycle process] which results in decreased mitotic metaphase plate congression, in Liver, Cell Line, Tumor (PMID 33057863)
- [1-methylpyrene affects mitotic cell cycle process] which results in decreased mitotic spindle organization, in Liver, Cell Line, Tumor (PMID 33057863)
- [[CYP1A2 protein co-treated with SULT1A1 protein] results in increased susceptibility to 1-methylpyrene] which affects mitotic cell cycle process, in Lung, Cell Line (PMID 33035519)
- 1-methylpyrene results in decreased mitotic metaphase plate congression, in Liver, Cell Line, Tumor (PMID 33057863)
- [[CYP1A2 protein co-treated with SULT1A1 protein] results in increased susceptibility to 1-methylpyrene] which results in decreased mitotic metaphase plate congression, in Lung, Cell Line (PMID 33035519)
- [[CYP1A2 protein co-treated with SULT1A1 protein] results in increased susceptibility to 1-methylpyrene] which affects mitotic telophase, in Lung, Cell Line (PMID 33035519)
- [[CYP1A2 protein co-treated with SULT1A1 protein] results in increased susceptibility to 1-methylpyrene] which affects regulation of centrosome cycle, in Lung, Cell Line (PMID 33035519)
